A glycan

Properties
Mass: 326.3
Composition: (Glc)1 (LFuc)1

This glycan is (Glc)1 (LFuc)1.
KEGG glycan G08652

Cross-references
CCSD
GlyTouCan: G39426YT
JCGGDB: JCGG-STR014155
